Lysyl oxidase homolog 3A (gene LOXL3A, UniProt F1RD85, HMDBP13396); also called Lysyl oxidase-like protein 3A

Organism: Danio rerio
EC: 1.4.3.-, 1.4.3.13
Specific function: Protein-lysine 6-oxidase that mediates the oxidation of peptidyl lysine residues to allysine in target proteins. Catalyzes the post-translational oxidative deamination of peptidyl lysine residues in precursors of elastin and different types of collagens, a prerequisite in the formation of cross-links between collagens and elastin. Can mediate oxidation of lysine residues that are acetylated. Also able to catalyze deacetylation of lysine residues (By similarity).
Domains: Lysyl_oxidase (PF01186), SRCR; (PF00530)

Associated metabolites
Elastin

Gene Ontology
Biological process: somite development; positive regulation of integrin-mediated signaling pathway; negative regulation of T-helper 17 cell lineage commitment; fibronectin fibril organization; peptidyl-lysine oxidation; spinal cord development; collagen fibril organization; palate development; lung development; inflammatory response
Cellular component: membrane; nucleus; extracellular space; cytoplasm
Molecular function: protein-lysine 6-oxidase activity; scavenger receptor activity; copper ion binding; fibronectin binding

References
PMID 23594743, PMID 17543297, PMID 21244857